Drug: Morphine sulfate (USP)
KEGG drug D00842
Also called: Morphine sulfate hydrate (JP19); Morphine sulfate pentahydrate; Astramor PH (TN); Avinza (TN); Depodur (TN); Kadian (TN); MS contin (TN)

## Properties
* Formula: (C17H19NO3)2. H2SO4. 5H2O
* Exact mass: 758.2932
* Mol weight: 758.83

## Efficacy
* Analgesic (narcotic), Opioid receptor agonist

## Targets
* OPRM1

## Pathways of the targets
* Neuroactive ligand-receptor interaction (hsa04080)

## Metabolism
* Enzyme: UGT

## Class
* Neuropsychiatric agent
* DG01564  Opioid receptor agonist
* DG01563  mu-Opioid receptor agonist
* Analgesic
* DG01984  Opioid analgesics
* Metabolizing enzyme substrate
* DG02924  UGT substrate

## Products
* MORPHINE SULFATE (ATLANTIC BIOLOGICALS CORP.), MORPHINE SULFATE (ATLANTIC BIOLOGICALS CORP.), KADIAN (Actavis Pharma), KADIAN (Allergan), MORPHINE SULFATE (Bryant Ranch Prepack), MORPHINE SULFATE (DIRECTRX), MORPHABOND (Daiichi Sankyo), MORPHINE SULFATE (Fresenius Kabi USA), MORPHINE SULFATE (Fresenius Kabi USA), MORPHINE SULFATE (Fresenius Kabi), MORPHINE SULFATE (Hikma Pharmaceuticals USA), DURAMORPH (Hikma Pharmaceuticals USA), MORPHINE SULFATE (Hospira), MORPHINE SULFATE (Lake Erie Medical & Surgical Supply DBA Quality Care Products LLC), MORPHINE SULFATE (Lake Erie Medical DBA Quality Care Products LLC), MORPHINE SULFATE (Lohxa), MORPHINE SULFATE (Meridian Medical Technologies), MORPHINE SULFATE (Precision Dose), MORPHINE SULFATE (Precision Dose), MORPHINE SULFATE (RedPharm Drug), MS CONTIN (Rhodes Pharmaceuticals L.P.), MORPHINE SULFATE (West-Ward Pharmaceuticals Corp), MORPHINE SULFATE (West-Ward Pharmaceuticals Corp.), ARYMO (Zyla Life Sciences US); MITIGO (Piramal Critical Care), MORPHINE SULFATE (Actavis Pharma), MORPHINE SULFATE (American Health Packaging), MORPHINE SULFATE (American Health Packaging), MORPHINE SULFATE (American Health Packaging), MORPHINE SULFATE (American Health Packaging), MORPHINE SULFATE (Amneal Pharmaceuticals of New York LLC), MORPHINE SULFATE (Ascend Laboratories), MORPHINE SULFATE (Bryant Ranch Prepack), MORPHINE SULFATE (Bryant Ranch Prepack), MORPHINE SULFATE (Bryant Ranch Prepack), MORPHINE SULFATE (Bryant Ranch Prepack), MORPHINE SULFATE (Bryant Ranch Prepack), MORPHINE SULFATE (Bryant Ranch Prepack), MORPHINE SULFATE (Bryant Ranch Prepack), MORPHINE SULFATE (Bryant Ranch Prepack), MORPHINE SULFATE (Bryant Ranch Prepack), MORPHINE SULFATE (Bryant Ranch Prepack), MORPHINE SULFATE (Bryant Ranch Prepack), MORPHINE SULFATE (Bryant Ranch Prepack), MORPHINE SULFATE (Bryant Ranch Prepack), MORPHINE SULFATE (Bryant Ranch Prepack), MORPHINE SULFATE (Bryant Ranch Prepack), MORPHINE SULFATE (Bryant Ranch Prepack), MORPHINE SULFATE (Bryant Ranch Prepack), MORPHINE SULFATE (Bryant Ranch Prepack), MORPHINE SULFATE (Bryant Ranch Prepack), MORPHINE SULFATE (Bryant Ranch Prepack), MORPHINE SULFATE (Bryant Ranch Prepack), MORPHINE SULFATE (Bryant Ranch Prepack), MORPHINE SULFATE (Civica), MORPHINE SULFATE (Cranbury Pharmaceuticals), MORPHINE SULFATE (Hikma Pharmaceuticals USA), MORPHINE SULFATE (Hikma Pharmaceuticals USA), MORPHINE SULFATE (Hospira), MORPHINE SULFATE (International Medication Systems), MORPHINE SULFATE (Lupin Pharmaceuticals), MORPHINE SULFATE (Major Pharmaceuticals), MORPHINE SULFATE (Nortec Development Associates), MORPHINE SULFATE (PAI Holdings), MORPHINE SULFATE (Redpharm Drug), MORPHINE SULFATE (Redpharm Drug), MORPHINE SULFATE (Rhodes Pharmaceuticals LLC), MORPHINE SULFATE (SpecGx LLC), MORPHINE SULFATE (SpecGx LLC), MORPHINE SULFATE (SpecGx LLC), MORPHINE SULFATE (St. Mary's Medical Park Pharmacy), MORPHINE SULFATE (Sun Pharmaceutical Industries), MORPHINE SULFATE (Upsher-Smith Laboratories), MORPHINE SULFATE (Upsher-Smith Laboratories), MORPHINE SULFATE (Winder Laboratories LLC)

## Classification
* Anatomical Therapeutic Chemical (ATC) classification > N NERVOUS SYSTEM > N02 ANALGESICS > N02A OPIOIDS > N02AA Natural opium alkaloids > N02AA01 Morphine
* USP drug classification > Analgesics > Opioid Analgesics, Long-acting > Morphine
* USP drug classification > Analgesics > Opioid Analgesics, Short-acting > Morphine
* Therapeutic category of drugs in Japan > 8  Narcotics > 81  Alkaloidal narcotics > 811  Opium alkaloids > 8114  Morphines
* Drug groups > Neuropsychiatric agent > DG01564  Opioid receptor agonist > DG01563  mu-Opioid receptor agonist > DG00810  Morphine
* Drug groups > Analgesic > DG01984  Opioid analgesics > DG00810  Morphine
* Drug groups > Metabolizing enzyme substrate > DG02924  UGT substrate > DG00810  Morphine
* Target-based classification of drugs > G Protein-coupled receptors > Rhodopsin family > Opioid > OPRM1
* Drugs listed in the Japanese Pharmacopoeia > Chemicals
* Drug metabolizing enzymes and transporters [br08309.html] > Drug metabolizing enzymes

## Comment
* Opium alkaloid
* Therapeutic category: 8114
* ATC code: N02AA01
* Chemical structure group: DG00810
* Product (DG00810): D00842<JP/US> D02271<JP>

## Cross-references
* CAS: 6211-15-0
* PubChem: 7847907
* ChEBI: 50731
* LigandBox: D00842
* J-GLOBAL: J244.872F
